phosphatidylserine biosynthesis I

Organism: Homo sapiens
Source: HumanCyc (gene list; steps from MetaCyc)

Reactions in order:
1. a phosphatidylcholine + L-serine => a phosphatidylserine + choline (EC 2.7.8.29; RXN-10638)
   enzyme: phosphatidylcholine - serine O-phosphatidyltransferase, encoded by PTDSS1; located in membrane

Genes (1): PTDSS1

Identifier: PWY-7501
Pathway class: Phosphatidylserine Biosynthesis
Expected taxonomic range: Mammalia
